MNXR115237: beta-ketoacyl-[acyl-carrier-protein] synthase II

Reaction: CO2 + a 3-oxoacyl-[acyl-carrier protein] + a soluble [acyl-carrier protein] = a malonyl-[acp] + a 2,3,4-saturated fatty acyl-[acp]
Not balanced or not checked.
EC numbers: 2.3.1.179 (beta-ketoacyl-[acyl-carrier-protein] synthase II); 2.3.1.41 (beta-ketoacyl-[acyl-carrier-protein] synthase I)

The same reaction in each source database:
- MetaCyc 3-OXOACYL-ACP-SYNTH-RXN: a 2,3,4-saturated fatty acyl-[acp] + a malonyl-[acp] + H+ => a 3-oxoacyl-[acyl-carrier protein] + CO2 + a soluble [acyl-carrier protein]
